Reaction: (3R)-3-hydroxypalmitoyl-[acyl-carrier-protein] hydro-lyase
KEGG reaction R04544

## Equation
(3R)-3-Hydroxypalmitoyl-[acyl-carrier protein] <=> trans-Hexadec-2-enoyl-[acp] + H2O

## Compounds
- H2O (C00001, H2O)
- (3R)-3-Hydroxypalmitoyl-[acyl-carrier protein] (C04633, C16H31O2SR)
- trans-Hexadec-2-enoyl-[acp] (C05763, C16H29OSR)

## Substrate-product pairs
- (3R)-3-Hydroxypalmitoyl-[acyl-carrier protein] / trans-Hexadec-2-enoyl-[acp] (RC01095)

## Pathways
- Fatty acid biosynthesis (map00061)
- Metabolic pathways (map01100)
- Fatty acid metabolism (map01212)

## Modules
- Fatty acid biosynthesis, elongation (M00083)

## Enzymes
- fatty-acid synthase system (EC 2.3.1.85)
- fatty-acyl-CoA synthase system (EC 2.3.1.86)
- 3-hydroxyacyl-[acyl-carrier-protein] dehydratase (EC 4.2.1.59)
- (EC 2.3.1.-)
- (EC 4.2.1.-)

## Orthologs
- fatty acid synthase, animal type (FASN, K00665): human FASN
- fatty acid synthase subunit beta, fungi type (FAS1, K00668): budding yeast FAS1
- 3-hydroxyacyl-[acyl-carrier protein] dehydratase / trans-2-decenoyl-[acyl-carrier protein] isomerase (fabA, K01716): E. coli fabA
- 3-hydroxyacyl-[acyl-carrier-protein] dehydratase (fabZ, K02372): Arabidopsis AT2G22230, AT5G10160; E. coli fabZ
- fatty acid synthase, bacteria type (fas, K11533)
- UDP-3-O-[3-hydroxymyristoyl] N-acetylglucosamine deacetylase / 3-hydroxyacyl-[acyl-carrier-protein] dehydratase (lpxC-fabZ, K16363)
- 3-hydroxyacyl-thioester dehydratase, animal type (HTD2, K22540): human HTD2
- 3-hydroxyacyl-thioester dehydratase, fungi type (HTD2, K22541): budding yeast HTD2

## References
- Kastaniotis AJ et al. Mitochondrial fatty acid synthesis, fatty acids and mitochondrial physiology. Biochim Biophys Acta Mol Cell Biol Lipids 1862:39-48 (2017) PMID:27553474
